L-methionine biosynthesis via salvage pathway in Paramagnetospirillum magneticum (strain ATCC 700264 / AMB-1) (Magnetospirillum magneticum)

Class: Amino-acid biosynthesis

Sub-pathway: L-methionine from S-methyl-5-thio-alpha-D-ribose 1-phosphate
Step 1 of 6: Methylthioribose-1-phosphate isomerase, gene mtnA (amb4123), UniProt Q2VZP8, EC 5.3.1.23
  5-(methylsulfanyl)-alpha-D-ribose 1-phosphate = 5-(methylsulfanyl)-D-ribulose 1-phosphate [RHEA:19989]
  Function: Catalyzes the interconversion of methylthioribose-1-phosphate (MTR-1-P) into methylthioribulose-1-phosphate (MTRu-1-P).
  Evidence for the pathway: by sequence model
